Candidate Homo sapiens genes, from OCR of the figure and alias matching: SLC2A1

Caption: PAL L-phenylalanine ammonia-lyase, C4H cinnamate 4-hydroxylase, C3H 4-coumarate 3-hydroxylase, 4CL 4-coumaroyl-CoA ligase, HCT/HQT 4-hydroxycinnamoyl CoA: shikimate/quinate hydroxycinnamoyl transferase, C3’H 4-coumaroyl shikimate/quinate 3’-hydroxylase, CSE caffeoyl shikimate esterase, IbICS isochlorogenate synthase from I. batatas, IbHCT HCT from I. batatas.
Paper: A GDSL lipase-like from Ipomoea batatas catalyzes efficient production of 3,5-diCQA when expressed in Pichia pastoris. Sissi Miguel, et al. Commun Biol. 2020;3:673. PMC7666189, F1
Pathway figure: GDSL lipase-like from Ipomoea batatas catalyzes efficient production of 3,5-diCQA when expressed in Pichia pastoris
